unm_td207 (ZFIN:ZDB-GENE-070117-404)
Organism: Danio rerio
Type: Gene Ontology causal activity model

Annotated activities:
- ZDB-GENE-070117-404 acts causally upstream of or within chondrocyte development [mutant phenotype: PMID 9007254]